ATG40 (SGD:S000005678)
Organism: Saccharomyces cerevisiae S288C
Type: Gene Ontology causal activity model

Annotated activities:
- ATG40 acts in reticulophagy (part of cellular response to nitrogen starvation) [mutant phenotype: PMID 26040717]
- ATG40 has protein-macromolecule adaptor activity [genetic interaction: PMID 26040717]
Other statements:
- ATG40 (located in cortical endoplasmic reticulum) [direct assay: PMID 26040717]
- ATG40 (located in membrane) [direct assay: PMID 11935221]